# serine protease immune response integrator
KEGG ortholog K20675
Symbol: SPIRIT

## Pathways
* Toll and Imd signaling pathway (map04624)

## Functional classification
* KEGG Orthology (KO) > Brite Hierarchies > Protein families: metabolism > Peptidases and inhibitors
* Peptidases and inhibitors > Serine peptidases > Family S1: chymotrypsin family

## Genes in model organisms
* Drosophila melanogaster (fruit fly): spirit

## References
* Kambris Z et al. Drosophila immunity: a large-scale in vivo RNAi screen identifies five serine proteases required for Toll activation. Curr Biol 16:808-13 (2006) PMID:16631589
